Proposed mechanism of KCNK3 in LUAD cells
KCNK3 inhibits proliferation and glucose metabolism of lung adenocarcinoma via activation of AMPK-TXNIP pathway. Guofu Lin, et al. Cell Death Discov. 2022;8:360. PMC9376064, F7

KCNK3 may regulate proliferation and glucose metabolism via AMPK-TXNIP signaling pathway in LUAD cells.
